# Serdexmethylphenidate and dexmethylphenidate
KEGG drug D11989
Also called: Azstarys (TN)

Properties:
- Component: Serdexmethylphenidate chloride, (Dexmethylphenidate hydrochloride | Dexmethylphenidate)

Efficacy:
- Stimulant (central)

Diseases:
- Attention deficit hyperactivity disorder

Classification:
- Anatomical Therapeutic Chemical (ATC) classification > N NERVOUS SYSTEM > N06 PSYCHOANALEPTICS > N06B PSYCHOSTIMULANTS, AGENTS USED FOR ADHD AND NOOTROPICS > N06BA Centrally acting sympathomimetics > N06BA15 Dexmethylphenidate and serdexmethylphenidate
- USP drug classification > Central Nervous System Agents > Attention Deficit Hyperactivity Disorder Agents, Non-amphetamines > Dexmethylphenidate Hydrochloride/ Serdexmethylphenidate Chloride
- New drug approvals in the USA [br08319.html] > New molecular entities and new therapeutic biological products

Comment:
- ATC code: N06BA15
- Product: D11989<US>

Cross-references:
- PubChem: 497620402
